galactokinase (AGK1, UniProt Q9SEE5)

Organism: Arabidopsis thaliana
EC: 2.7.1.6

Function
Galactokinase is an enzyme in the cytosol that catalyzes a reaction in D-Galactose Degradation (Leloir pathway) whereby alpha-D-galactose is converted into alpha-D-galactose 1-phosphate.

Reactions catalysed
D-Galactose + Adenosine triphosphate <=> Galactose 1-phosphate + Adenosine diphosphate + Hydrogen Ion